Relations of Homo sapiens HLA-DPA1 in Comparative Toxicogenomics Database, through Pathway Commons
This database curates links between chemicals and genes. Its gene-to-gene pairs are inferred by rule, often only because both genes are linked to the same chemical, so the cited papers may not show a direct effect.

HLA-DPA1 has its expression controlled by NOG [PMID 27188386].
HLA-DPA1 is affected by 17beta-estradiol [PMID 17121429]; Arsenic [PMID 18414638]; Arsenic Trioxide [PMID 20458559]; BKM120 [PMID 36139627]; CGP 52608 [PMID 28238834]; Selenium [PMID 19244175]; Tungsten carbide [PMID 20105288]; Vitamin E [PMID 19244175]; aztreonam [PMID 25811541]; belinostat [PMID 27188386]; benzene-1,2,4-triol [PMID 17572062]; benzo[a]pyrene [PMID 27901495]; bisphenol A [PMID 31601247]; butanal [PMID 26079696]; cefoxitin [PMID 25811541]; cephalexin [PMID 25811541]; chlorambucil [PMID 25811541]; cinoxacin [PMID 25811541]; cisplatin [PMID 21791302]; cobalt dichloride [PMID 20105288]; diltiazem [PMID 25811541]; dorsomorphin [PMID 27188386]; doxorubicin [PMID 29803840]; entinostat [PMID 27188386]; ethosuximide [PMID 25811541].
HLA-DPA1 is affected by ethyl methanesulfonate [PMID 23649840]; fenoprofen [PMID 25811541]; fluoxetine [PMID 25811541]; fulvestrant [PMID 31601247]; hydrochlorothiazide [PMID 25811541]; isotretinoin [PMID 20436886]; ketoprofen [PMID 25811541]; methyl methanesulfonate [PMID 23649840]; methylmercury chloride [PMID 28001369]; nickel atom [PMID 25583101]; ozone [PMID 22196529, 35430440]; panobinostat [PMID 21791302]; pentanal [PMID 26079696]; pesticide [PMID 30248838]; sotorasib [PMID 36139627]; sulforaphane [PMID 26833863]; tamibarotene [PMID 17229644]; temozolomide [PMID 31758290]; tert-butyl hydroperoxide [PMID 15336504]; testosterone [PMID 33359661]; testosterone enanthate [PMID 17440010]; tetrathiomolybdate(2-) [PMID 37290678]; trametinib [PMID 36139627]; trichostatin A [PMID 24935251]; triclosan [PMID 30510588].
HLA-DPA1 is affected by valdecoxib [PMID 25811541]; valproic acid [PMID 23179753, 25979313, 28001369]; vorinostat [PMID 26272509, 27188386].
HLA-DPA1 is in a complex with RORA.